PASD1: pathway-derived functional interactions
Reactome functional interaction network. Organism: Homo sapiens.

PASD1 is acted on by [expression control] CEBPB, EP300, JUN, JUND.